Analysis of the pathway map of Starch and sucrose metabolism
Salicylic Acid Enhances Cadmium Tolerance in Cornus alba L. Seedlings Through Leaf Transcriptional Regulation and Enhanced Root Heavy Metal Sequestration. Kai Qian, et al. Plants (Basel). 2026 Apr;15(7). PMC13074589, F6

Analysis of the pathway map of Starch and sucrose metabolism. The red block represents up-regulated genes, the blue block represents down-regulated genes, and the white block represents all genes’ average
